iAM_Pb448: Transport, Golgi
Organism: Plasmodium berghei
2 reactions.
The model file names no subsystems; reactions are grouped by the subsystem or pathway that their identifiers have in BiGG, VMH, KEGG or MetaCyc, so a group may be only a fragment of its pathway.

1. S-Adenosylhomocysteine transport, Golgi (AHCYStg)
   S-Adenosyl-L-homocysteine [cytosol] ⇌ S-Adenosyl-L-homocysteine [golgi apparatus]
   MetaNetX MNXR95626

2. S-Adenosyl-L-methionine transport (Golgi) (AMETtg)
   S-Adenosyl-L-methionine [cytosol] ⇌ S-Adenosyl-L-methionine [golgi apparatus]
   MetaNetX MNXR95809